steroid 22S-hydroxylase
Rhea reaction RHEA:70063

Enzyme classification: EC 1.14.14.178, steroid 22S-hydroxylase
Equation: a C28-steroid + reduced [NADPH--hemoprotein reductase] + O2 = a (22S)-22-hydroxy C28-steroid + oxidized [NADPH--hemoprotein reductase] + H2O + H(+)
Left side:
- a C28-steroid [C28-steroid]: CHEBI:188921; formula C28H50, charge 0; SMILES CC(C)C(C)CCC(C)C1CCC2C3CCC4CCCCC4(C)C3CCC12C
- reduced [NADPH--hemoprotein reductase]: GENERIC:11964; reactive part FMNH2 (CHEBI:57618)
- O2 [dioxygen]: CHEBI:15379; formula O2, charge 0; SMILES O=O
Right side:
- a (22S)-22-hydroxy C28-steroid [(22S)-22-hydroxy C28-steroid]: CHEBI:188922; formula C28H50O, charge 0; SMILES CC(C)C(C)C[C@H](O)C(C)C1CCC2C3CCC4CCCCC4(C)C3CCC21C
- oxidized [NADPH--hemoprotein reductase]: GENERIC:11965; reactive part FMN (CHEBI:58210)
- H2O [water]: CHEBI:15377; formula H2O, charge 0; SMILES O
- H(+) [hydron]: CHEBI:15378; formula H, charge 1; SMILES [H+]
Reaction SMILES (left to right): CC(C)C(C)CCC(C)C1CCC2C3CCC4CCCCC4(C)C3CCC12C.CC1=C(C)C=C2C(=C1)NC1=C(NC(=O)NC1=O)N2C[C@H](O)[C@H](O)[C@H](O)COP(=O)([O-])[O-].O=O>>CC(C)C(C)C[C@H](O)C(C)C1CCC2C3CCC4CCCCC4(C)C3CCC21C.CC1=C(C)C=C2C(=C1)/N=C1/C(=O)[N-]C(=O)N=C1N2C[C@H](O)[C@H](O)[C@H](O)COP(=O)([O-])[O-].[H]O[H].[H+]
Status: approved, chemically balanced.
Gene Ontology function: GO:0160191 steroid 22S-hydroxylase activity
Cross-references: MetaCyc RXN-22825
General form of 3 reaction(s):
- campestanol + reduced [NADPH--hemoprotein reductase] + O2 = 6-deoxycathasterone + oxidized [NADPH--hemoprotein reductase] + H2O + H(+) (RHEA:69831)
- campesterol + reduced [NADPH--hemoprotein reductase] + O2 = (22S)-22-hydroxycampesterol + oxidized [NADPH--hemoprotein reductase] + H2O + H(+) (RHEA:69835)
- 6-oxocampestanol + reduced [NADPH--hemoprotein reductase] + O2 = cathasterone + oxidized [NADPH--hemoprotein reductase] + H2O + H(+) (RHEA:70003)

Enzymes curated in Swiss-Prot (4 proteins, 4 organisms):
- Arabidopsis thaliana (Mouse-ear cress): CYP90B1, Steroid (22S)-hydroxylase (O64989; physiological direction left-to-right; experimental; PMID:16460510, PMID:9490746)
- Brachypodium distachyon (Purple false brome) (Trachynia distachya): CYP90B1, Steroid (22S)-hydroxylase (I1H7R8; physiological direction left-to-right; experimental; PMID:32146811)
- Oryza sativa subsp. japonica (Rice): CYP90B2, Steroid (22S)-hydroxylase (Q5CCK3; physiological direction left-to-right; experimental; PMID:16369540)
- Oryza sativa subsp. indica (Rice): CYP90B2, Steroid (22S)-hydroxylase (B8AJL3; physiological direction left-to-right; by similarity)

Literature: PMID:16460510
